EC 4.2.1.84: nitrile hydratase (BRENDA) (part 4 of 13)
Reaction: an aliphatic amide = A nitrile + H2O

Substrates and products (continued):
- acrylonitrile + H2O -> acrylamide (79% of the activity compared to 3-cyanopyridine); Klebsiella oxytoca, Klebsiella oxytoca DSM 4798 [Guo 2015]
- acrylonitrile + H2O -> acrylamide (analysis of the structure model of the enzyme-substrate complex and catalytic mechanism, overview); Pseudonocardia thermophila, Pseudonocardia thermophila JCM 3095 [Yu 2008]
- acrylonitrile + H2O -> acrylamide (best substrate); Mesorhizobium sp., Pseudomonas putida [Feng 2008, Pei 2014]
- acrylonitrile + H2O -> acrylamide (highest activity); Rhodococcus ruber, Rhodococcus ruber CGMCC3090 [Zhang 2009]
- acrylonitrile + H2O -> acrylamide (product: yield 100%); Comamonas testosteroni, Comamonas testosteroni 5-MGAM-4D [Petrillo 2005]
- acrylonitrile + H2O -> acrylamide (stereoselective reaction); Pseudonocardia thermophila, Pseudonocardia thermophila JCM 3095 [Peplowski 2008]
- acrylonitrile + H2O -> acrylamide (substrate of recombinant wild-type and mutant enzymes); Pseudonocardia thermophila, Pseudonocardia thermophila JCM 3095 [Miyanaga 2004]
- acrylonitrile + H2O <=> 2-propenoic acid amide (product: i.e. acrylic acid amide); Arthrobacter sp. [Asano 1982]
- acrylonitrile + H2O <=> acrylamide; Rhodococcus sp., Rhodococcus sp. AJ270 [Song 2007b]
- acrylonitrile + H2O <=> acrylamide (substrate specificity: acetonitrile ~ propionitrile > acrylonitrile >> butyronitrile); Rhodococcus sp., Rhodococcus sp. RHA1 [Okamoto 2007]
- adiponitrile + 2 H2O -> adipamide (product: yield 100%); Comamonas testosteroni, Comamonas testosteroni 5-MGAM-4D [Petrillo 2005]
- adiponitrile + 2 H2O -> adipic acid amide; Brevibacterium sp., Brevibacterium sp. R312, Rhodococcus ruber, Rhodococcus ruber CGMCC3090 [Moreau 1993, Zhang 2009]
- adiponitrile + 2 H2O -> adipic acid amide (108% of the activity with propionitrile); Brevibacterium sp. [Nagasawa 1986]
- adiponitrile + 2 H2O -> adipic acid amide (wild-type enzyme forms only adipamide after a 4 h reaction. Y68T and W72Y mutations cause a significant shift in product formation and form primarily 5-cyanovaleramide. Mutant enzyme Y68T/W72Y produces 100% 5-cyanovaleramide); Rhodococcus rhodochrous, Rhodococcus rhodochrous J1 [Cheng 2018b]
- adiponitrile + H2O -> 5-cyanovaleramide; Pseudomonas chlororaphis, Pseudomonas chlororaphis B23 [Yamada 1986]
- adiponitrile + H2O <=> 5-cyanovaleramide (wild-type enzyme forms only adipamide after a 4 h reaction. Y68T and W72Y mutations cause a significant shift in product formation and form primarily 5-cyanovaleramide. Mutant enzyme Y68T/W72Y produces 100% 5-cyanovaleramide); Rhodococcus rhodochrous, Rhodococcus rhodochrous J1 [Cheng 2018b]
- aeroplysinin-1 + H2O -> verongiaquinol (high substrate specificity towards the physiological substrate aeroplysinin-1); Aplysina cavernicola [Lipowicz 2013]
- alpha-methylbenzyl cyanide + H2O -> 2-phenylpropanamide (65% of the activity compared to 3-cyanopyridine); Klebsiella oxytoca [Guo 2015]
- alpha-methylbenzyl cyanide + H2O <=> 2-phenylpropanamide; Rhodococcus sp. [Song 2007b]
- an aliphatic amide -> a nitrile + H2O (ligand exchange reactions, overview); Rhodococcus erythropolis, Pseudonocardia thermophila, Rhodococcus erythropolis N-771, Pseudonocardia thermophila JCM 3095 [Hopmann 2008]
- benzaldehyde + HCN -> ? + H2O (product: 95% conversion to alpha-hydroxy nitrile); Pseudomonas fluorescens [Brady 2004]
- benzeneacetonitrile + H2O -> ? (very low activity); Pseudomonas putida [Pei 2014]
- benzonitrile + H2O -> ?; Pseudonocardia thermophila, Pseudonocardia thermophila JCM 3095 [Zhang 2013]
- benzonitrile + H2O -> benzamide; Rhodococcus rhodochrous, Rhodococcus rhodochrous IFO 15564, Pseudonocardia thermophila, Pseudonocardia thermophila JCM 3095, Raoultella terrigena, Klebsiella oxytoca, Klebsiella oxytoca 38.1.2, Raoultella terrigena 77.1, Rhodococcus erythropolis, Rhodococcus erythropolis A4, Rhodococcus rhodochrous PA-34, Monosiga brevicollis [Kashiwagi 2004, Peplowski 2007, Vejvoda 2011, Zhang 2013, Vesela 2012, Martinez 2017, Ma 2022]
- benzonitrile + H2O -> benzamide (82% of the activity compared to 3-cyanopyridine); Klebsiella oxytoca [Guo 2015]
- benzonitrile + H2O -> benzamide (hydration at 2532% compared to the activity with thiacloprid); Sinorhizobium meliloti, Sinorhizobium meliloti CGMCC 7333 [Sun 2016b]
- benzonitrile + H2O -> benzamide (lower activity); Pseudomonas putida [Pei 2014]
- benzonitrile + H2O -> benzamide (substrate of recombinant wild-type and mutant enzymes); Pseudonocardia thermophila, Pseudonocardia thermophila JCM 3095 [Miyanaga 2004]
- benzonitrile + H2O -> benzoic acid amide; Rhodococcus sp., Corynebacterium sp., Rhodococcus rhodochrous, Rhodococcus equi, Rhodococcus equi TG328-2 [Hjort 1990, Tani 1989, Nagasawa 1991, Wieser 1998, Rzeznicka 2010]
- benzonitrile + H2O -> benzoic acid amide (1.3% of the activity with propionitrile); Brevibacterium sp. [Bui 1984]
- benzonitrile + H2O -> benzoic acid amide (15% of the activity with acrylonitrile); Mesorhizobium sp. [Feng 2008]
- benzonitrile + H2O -> benzoic acid amide (19.4% of the activity with acrylonitrile); Rhodococcus sp. [Kaakeh 1991]
- benzonitrile + H2O -> benzoic acid amide (low activity); Rhodococcus erythropolis, Rhodococcus erythropolis N4 [Choi 2008]
- benzonitrile + H2O => benzamide (99.9% conversion, in phosphate buffer pH 7.0, at 30°C); Rhodopseudomonas palustris, Rhodopseudomonas palustris CGA009 [Black 2010]
- benzonitrile + hydroxylamine + H2O -> benzohydroxamic acid + NH3; Rhodococcus erythropolis, Rhodococcus erythropolis A4 [Vejvoda 2011]
- benzyl cyanide + H2O -> 2-phenylacetamide (85% of the activity compared to 3-cyanopyridine); Klebsiella oxytoca [Guo 2015]
- benzylcyanide + H2O <=> 2-phenylacetamide; Rhodococcus sp. [Song 2007b]
- bromoxynil + H2O -> ?; Rhodococcus rhodochrous, Rhodococcus erythropolis, Rhodococcus erythropolis A4, Rhodococcus rhodochrous PA-34 [Vesela 2012]
- butyronitrile + H2O -> ?; Rhodococcus erythropolis [Zhang 2013]
- butyronitrile + H2O -> butyramide (248% of the activity compared to 3-cyanopyridine); Klebsiella oxytoca [Guo 2015]
- butyronitrile + H2O -> butyramide (product: yield 100%); Comamonas testosteroni [Petrillo 2005]
- butyronitrile + H2O -> butyric acid amide (best substrate); Rhodococcus erythropolis [Choi 2008]
- butyronitrile + H2O <=> butyramide (substrate specificity: acetonitrile ~ propionitrile > acrylonitrile >> butyronitrile); Rhodococcus sp., Rhodococcus sp. RHA1 [Okamoto 2007]
- chloroacetonitrile + H2O -> chloroacetamide; Corynebacterium sp., Corynebacterium sp. C5, Rhodococcus rhodochrous, Rhodococcus rhodochrous J1, Pseudomonas chlororaphis, Pseudomonas chlororaphis B23 [Tani 1989, Nagasawa 1991, Nagasawa 1987b, Wieser 1998]
- chloroacetonitrile + H2O -> chloroacetamide (42% of the activity with propionitrile); Brevibacterium sp., Brevibacterium sp. R312 [Nagasawa 1986]
- chloroacetonitrile + H2O => chloroacetamide; Arthrobacter sp., Arthrobacter sp. J-1 [Asano 1982]
- chloroxynil acid + H2O -> ?; Rhodococcus rhodochrous, Rhodococcus erythropolis, Rhodococcus erythropolis A4, Rhodococcus rhodochrous PA-34 [Vesela 2012]
- chloroxynil amide + H2O -> ?; Rhodococcus rhodochrous, Rhodococcus rhodochrous PA-34 [Vesela 2012]
- cinnamonitrile + H2O -> (2E)-3-phenylprop-2-enamide; Pseudonocardia thermophila [Ma 2022]
- crotononitrile + H2O -> (E)-2-butenoic acid amide; Rhodococcus rhodochrous, Rhodococcus rhodochrous J1 [Wieser 1998]
- crotononitrile + H2O -> (E)-2-butenoic acid amide (19% of the activity with propionitrile); Brevibacterium sp., Corynebacterium sp., Rhodococcus rhodochrous [Nagasawa 1986, Tani 1989, Nagasawa 1991]
- cyanamide + H2O -> urea; Albifimbria verrucaria [Yamada 1996]
- cyanide + H2O -> formamide; Rhodococcus sp. [Hjort 1990]
- cyanide + H2O -> formamide (2% of the activity with propionitrile); Brevibacterium sp. [Bui 1984]
- cyanoacetamide <=> malononitrile + H2O; Rhodococcus rhodochrous [Cheng 2018b]
- cyanopyrazine + H2O -> pyrazincarbamide; Rhodococcus rhodochrous, Caldalkalibacillus thermarum, Caldalkalibacillus thermarum TA2. A1 [Nagasawa 1991, Wieser 1998, Cheng 2021]
- cyanovaleramide -> valerodinitrile + H2O; Brevibacterium sp., Brevibacterium sp. R312 [Moreau 1993]
- cyanovaleric acid + H2O -> ?; Brevibacterium sp., Brevibacterium sp. R312, Comamonas testosteroni [Moreau 1993, Stevens 2003]
- cyclopropylcyanide + H2O -> ?; Rhodococcus rhodochrous [Nagasawa 1991]
- dichlobenil acid + H2O -> ?; Rhodococcus erythropolis [Vesela 2012]
- dichlobenil amide + H2O -> ?; Rhodococcus rhodochrous, Rhodococcus erythropolis [Vesela 2012]
- ethyl 2-cyanobenzoate + H2O => ethyl 2-carbamoylbenzoate; Rhodopseudomonas palustris [Black 2010]
- ethyl 3-cyanobenzoate + H2O -> ethyl 3-carbamoylbenzoate (no conversion, in phosphate buffer pH 7.0, at 30°C); Rhodopseudomonas palustris [Black 2010]
- ethyl 4-cyanobenzoate + H2O => ethyl 4-carbamoylbenzoate (95% conversion, in phosphate buffer pH 7.0, at 30°C); Rhodopseudomonas palustris [Black 2010]
- ethylene cyanhydrine + H2O -> ?; Brevibacterium sp., Rhodococcus rhodochrous [Nagasawa 1986, Nagasawa 1991]
- furan-2-carbonitrile + H2O => furan-2-carboxamide (99.9% conversion, in phosphate buffer pH 7.0, at 30°C); Rhodopseudomonas palustris [Black 2010]
- glutaronitrile + H2O -> ? (38% of the activity with propionitrile); Brevibacterium sp. [Nagasawa 1986]
- glycolonitrile + H2O -> glycolamide (product: yield 63%); Comamonas testosteroni [Petrillo 2005]
- hexanedinitrile + H2O -> ? (hydration at 0.43% compared to the activity with thiacloprid); Sinorhizobium meliloti [Sun 2016b]
- hexanenitrile + H2O -> hexanamide; Pseudonocardia thermophila, Pseudonocardia thermophila JCM 3095 [Ma 2022]
- hydroxyacetonitrile + H2O -> hydroxyacetamide; Arthrobacter sp. [Yamada 1996]
- hydroxyacetonitrile + H2O -> hydroxyacetamide (50% of the activity with propionitrile); Brevibacterium sp. [Nagasawa 1986]
- hydroxyacetonitrile + H2O <=> hydroxyacetamide; Arthrobacter sp. [Asano 1982]
- indole-3-acetonitrile + H2O -> (indole-3-yl)acetamide; Rhodococcus ruber, Rhodococcus ruber CGMCC3090 [Zhang 2009]
- indole-3-acetonitrile + H2O -> (indole-3-yl)acetamide (hydration at 479.79% compared to the activity with thiacloprid); Sinorhizobium meliloti, Sinorhizobium meliloti CGMCC 7333 [Sun 2016b]
- indole-3-acetonitrile + H2O -> indole-3-acetamide (conversion rate: 34.44%); Nocardia sp., Nocardia sp. 108 [Wang 2007b]
- indole-3-nitrile + H2O -> indole-3-acetamide; Pseudomonas sp. [Duca 2014]
- ioxynil acid + H2O -> ?; Rhodococcus rhodochrous, Rhodococcus erythropolis [Vesela 2012]
- isobutyronitrile + H2O -> 2-methylpropanamide; Pseudonocardia thermophila, Pseudonocardia thermophila JCM 3095 [Ma 2022]
- isobutyronitrile + H2O -> ?; Rhodococcus erythropolis [Zhang 2013]
- isobutyronitrile + H2O -> isobutyramide; Rhodococcus rhodochrous, Pseudomonas putida [Nagasawa 1991, Wieser 1998, Pei 2014]
- isobutyronitrile + H2O -> isobutyramide (215% of the activity compared to 3-cyanopyridine); Klebsiella oxytoca [Guo 2015]
- isobutyronitrile + H2O -> isobutyramide (hydration at 3.78% compared to the activity with thiacloprid); Sinorhizobium meliloti [Sun 2016b]
- isobutyronitrile + H2O -> isobutyric acid amide; Corynebacterium sp., Pseudomonas chlororaphis, Rhodococcus erythropolis, Rhodococcus erythropolis N4, Rhodococcus equi, Rhodococcus equi TG328-2 [Tani 1989, Nagasawa 1987b, Choi 2008, Rzeznicka 2010]
- isobutyronitrile + H2O -> isobutyric acid amide (113% of the activity with propionitrile); Brevibacterium sp., Brevibacterium sp. R312 [Bui 1984]
- isobutyronitrile + H2O -> isobutyric acid amide (62.5% of the activity with acrylonitrile); Rhodococcus sp., Rhodococcus sp. 7 [Kaakeh 1991]
- isobutyronitrile + H2O -> isobutyric acid amide (71% of the activity with acrylonitrile); Mesorhizobium sp., Mesorhizobium sp. BNC1 [Feng 2008]
- isovaleronitrile + H2O -> isovaleric acid amide (more active than trans-4-cyanocyclohexane-1-carboxylic acid as substrate); Corynebacterium sp. [Tani 1989]
- isovaleronitrile + H2O -> isovaleric acid amide (product: product identification by liquid chromatography tandem mass spectrometry); Rhodococcus sp., Rhodococcus sp. N771 [Taniguchi 2008]
- malonitrile + H2O -> ? (44% of the activity with propionitrile); Brevibacterium sp. [Nagasawa 1986]
- malononitrile + 2 H2O -> malonamide (the use of the wild-type enzyme leads to malonamide formation with 97.3% malononitrile conversion. Variants Y68T and W72Y show a drastic change in regiospecificity by producing mainly the omega-cyanocarboxamide, cyanoacetamide, at a relatively low malononitrile conversion. Mutant enzyme Y68T/W72Y produces 97.1% omega-cyanocarboxamide); Rhodococcus rhodochrous [Cheng 2018b]
- malononitrile + H2O <=> cyanoacetamide (the use of the wild-type enzyme leads to malonamide formation with 97.3% malononitrile conversion. Variants Y68T and W72Y show a drastic change in regiospecificity by producing mainly the omega-cyanocarboxamide, cyanoacetamide, at a relatively low malononitrile conversion. Mutant enzyme Y68T/W72Y produces 97.1% omega-cyanocarboxamide); Rhodococcus rhodochrous [Cheng 2018b]
- mandelonitrile + H2O -> ?; Rhodococcus sp. [Brady 2004]
- mandelonitrile + H2O -> ? (31% of the activity compared to 3-cyanopyridine); Klebsiella oxytoca [Guo 2015]
- mandelonitrile + H2O -> ? (used as well as phenylacetonitrile); Pseudomonas fluorescens [Brady 2004]
- methacrylamide + H2O -> ? (causes the greatest induction of activity); Pseudomonas chlororaphis, Pseudomonas chlororaphis B23 [Yamada 1996]
- methacrylonitrile + H2O -> ?; Pseudonocardia thermophila [Zhang 2013]
- methacrylonitrile + H2O -> methacrylamide; Rhodococcus sp., Rhodococcus sp. N771, Rhodococcus equi, Rhodococcus erythropolis, Rhodococcus erythropolis N771, Rhodococcus equi TG328-2 [Takarada 2006, Rzeznicka 2010, Yamanaka 2010, Zhang 2013, Gumataotao 2013]
- methacrylonitrile + H2O -> methacrylamide (low activity); Rhodococcus sp., Rhodococcus sp. N771 [Taniguchi 2008]
- methacrylonitrile + H2O -> methacrylamide (product: yield 100%); Comamonas testosteroni [Petrillo 2005]
- methacrylonitrile + H2O -> methacrylamide (substrate of recombinant wild-type and mutant enzymes); Pseudonocardia thermophila, Pseudonocardia thermophila JCM 3095 [Miyanaga 2004]
- methacrylonitrile + H2O -> methacrylic acid amide; Rhodococcus erythropolis [Choi 2008]
- methacrylonitrile + H2O -> methylacrylamide; Pseudonocardia thermophila, Pseudonocardia thermophila JCM 3095 [Peplowski 2007]
- methacrylonitrile + H2O -> methylacrylamide (96% of the activity compared to 3-cyanopyridine); Klebsiella oxytoca [Guo 2015]
- methacrylonitrile + H2O -> methylacrylic acid amide; Rhodococcus rhodochrous, Pseudomonas chlororaphis, Pseudomonas putida, Pseudomonas putida NRRL-18668 [Nagasawa 1991, Nagasawa 1987b, Wieser 1998, Payne 1997]
- methacrylonitrile + H2O -> methylacrylic acid amide (53% of the activity with propionitrile); Brevibacterium sp. [Nagasawa 1986]
- methacrylonitrile + H2O -> methylacrylic acid amide (more active than trans-4-cyanocyclohexane-1-carboxylic acid as substrate); Corynebacterium sp. [Tani 1989]
- methacrylonitrile + H2O <=> methylacrylic acid amide; Arthrobacter sp. [Asano 1982]
- methoxyacetonitrile + H2O -> ?; Brevibacterium sp. [Nagasawa 1986]
- methyl 4-cyanobenzoate + H2O => methyl 4-carbamoylbenzoate (98% conversion, in phosphate buffer pH 7.0, at 30°C); Rhodopseudomonas palustris [Black 2010]
- n-butyronitrile + H2O -> n-butyric acid amide; Rhodococcus sp., Corynebacterium sp., Corynebacterium sp. C5, Rhodococcus rhodochrous, Rhodococcus rhodochrous J1, Pseudomonas chlororaphis, Arthrobacter sp., Pseudomonas chlororaphis B23 [Hjort 1990, Tani 1989, Nagasawa 1991, Nagasawa 1987b, Yamada 1996, Wieser 1998]
- n-butyronitrile + H2O -> n-butyric acid amide (140% of the activity with propionitrile); Brevibacterium sp., Brevibacterium sp. R312 [Nagasawa 1986]
- n-butyronitrile + H2O -> n-butyric acid amide (33% of the activity with propionitrile); Brevibacterium sp., Brevibacterium sp. R312 [Bui 1984]
- n-butyronitrile + H2O <=> n-butyramide; Rhodococcus sp. [Song 2007b]
- n-butyronitrile + H2O <=> n-butyric acid amide; Arthrobacter sp., Arthrobacter sp. J-1 [Asano 1982]
- n-capronitrile + H2O -> n-hexanoic acid amide; Corynebacterium sp., Pseudomonas chlororaphis [Tani 1989, Nagasawa 1987b]
- n-capronitrile + H2O -> n-hexanoic acid amide (46% of the activity with propionitrile); Brevibacterium sp., Brevibacterium sp. R312 [Nagasawa 1986]
- N-phenylglycinenitrile + H2O -> ?; Rhodococcus sp. [Brady 2004]
- n-valeronitrile + H2O -> n-valeramide; Pseudomonas putida, Pseudomonas putida NRRL-18668 [Brodkin 2011]
- naproxennitrile + H2O -> ? (the enzyme is enantioselective with the compound); Rhodopseudomonas palustris, Rhodopseudomonas palustris HaA2, Rhodopseudomonas palustris CGA009 [van Pelt 2011]
- nicotinonitrile + H2O -> nicotinamide; Pseudonocardia thermophila, Pseudonocardia thermophila JCM 3095 [Peplowski 2007]
- o-chlorobenzonitrile + H2O -> o-chlorobenzamide; Nocardia sp., Nocardia sp. 108 [Wang 2007b]
- p-aminobenzonitrile + H2O -> p-aminobenzamide (conversion rate: 8.98%); Nocardia sp. [Wang 2007b]
- p-chlorobenzonitrile + H2O -> p-chlorobenzamide (conversion rate: 93.1%); Nocardia sp. [Wang 2007b]
- p-hydroxybenzylcyanide + H2O -> 2-(4-hydroxyphenyl)acetamide; Nocardia sp. [Wang 2007b]
- pentanenitril + H2O -> pentanamide; Pseudonocardia thermophila, Pseudonocardia thermophila JCM 3095 [Ma 2022]
- phenylacetonitrile + H2O -> phenylacetamide; Pseudomonas fluorescens, Rhodococcus sp. [Brady 2004]
- phenylacetonitrile + H2O -> phenylacetamide (337% activity compared to indole-3-acetonitrile); Sinorhizobium meliloti, Agrobacterium tumefaciens, Agrobacterium tumefaciens IAM B-261, Sinorhizobium meliloti 03-03046 [Kobayashi 1995]
- phenylacetonitrile + H2O => 2-phenylacetamide (28% conversion, in phosphate buffer pH 7.0, at 30°C); Rhodopseudomonas palustris [Black 2010]
- phthalodinitrile + 2 H2O -> phthalamide (the wild-type enzyme forms 100% phthalamide from phthalodinitrile. The mutant enzymes Y68T and W72Y result in a higher 2-cyanobenzamide formation than their parent enzyme. Mutant enzyme Y68T/W72Y produces 100% 2-cyanobenzamide from phthalodinitrile); Rhodococcus rhodochrous [Cheng 2018b]
- phthalodinitrile + H2O -> 2-cyanobenzamide (the wild-type enzyme forms 100% phthalamide from phthalodinitrile. The mutant enzymes Y68T and W72Y result in a higher 2-cyanobenzamide formation than their parent enzyme. Mutant enzyme Y68T/W72Y produces 100% 2-cyanobenzamide from phthalodinitrile); Rhodococcus rhodochrous [Cheng 2018b]
- phthalonitrile + H2O -> 2-cyanobenzamide (lowest activity); Rhodococcus ruber [Zhang 2009]
- phthalonitrile + H2O -> ?; Rhodococcus sp. [Brady 2004]
- pivalonitrile + H2O -> 2,2-dimethylpropionic acid amide; Corynebacterium sp. [Tani 1989]
- pivalonitrile + H2O -> 2,2-dimethylpropionic acid amide (5% of the activity with propionitrile); Brevibacterium sp. [Nagasawa 1986]
- pivalonitrile + H2O -> 2,2-dimethylpropionic acid amide (5.3% of the activity with propionitrile); Brevibacterium sp. [Bui 1984]
- pivalonitrile + H2O -> 2,2-dimethylpropionic acid amide (62% of the activity with acrylonitrile); Rhodococcus sp., Rhodococcus sp. 7 [Kaakeh 1991]
- propionitrile + H2O -> propionamide; Microbacterium imperiale, Microbacterium imperiale CBS 498-74, Pseudomonas chlororaphis, Pseudomonas chlororaphis B23, Rhodococcus erythropolis [Cantarella 2004, Sakashita 2008, Zhang 2013]
- propionitrile + H2O -> propionamide (113% of the activity compared to 3-cyanopyridine); Klebsiella oxytoca [Guo 2015]
- propionitrile + H2O -> propionic acid amide; Rhodococcus sp., Brevibacterium sp., Brevibacterium sp. R312, Pseudomonas chlororaphis, Pseudomonas chlororaphis B23, Corynebacterium sp., Corynebacterium sp. C5, Rhodococcus rhodochrous, Rhodococcus rhodochrous J1, Rhodococcus sp. N-774, Arthrobacter sp., Rhodococcus erythropolis, Rhodococcus erythropolis N4 [Hjort 1990, Bui 1984, Sugiura 1987, Moreau 1993, Tani 1989, Nagasawa 1991, Nagasawa 1987b, Endo 1989, Yamada 1996, Wieser 1998, Choi 2008]
- propionitrile + H2O -> propionic acid amide (10% of conversion in 24 h; product: i.e. propionamide); Rhodococcus rhodochrous, Rhodococcus rhodochrous NCIMB 11216 [Tauber 2000]
- propionitrile + H2O -> propionic acid amide (17% of the activity with acrylonitrile); Mesorhizobium sp., Mesorhizobium sp. BNC1 [Feng 2008]
- propionitrile + H2O -> propionic acid amide (64% of the activity with acrylonitrile); Rhodococcus sp., Rhodococcus sp. 7 [Kaakeh 1991]
- propionitrile + H2O -> propionic acid amide (product: i.e. propionamide); Brevibacterium sp., Brevibacterium sp. R312 [Nagasawa 1986]
- propionitrile + H2O <=> propionamide; Rhodococcus sp., Rhodococcus sp. AJ270 [Song 2007b]
- propionitrile + H2O <=> propionamide (substrate specificity: acetonitrile ~ propionitrile > acrylonitrile >> butyronitrile); Rhodococcus sp., Rhodococcus sp. RHA1 [Okamoto 2007]
- propionitrile + H2O <=> propionic acid amide (product: i.e. propionamide); Arthrobacter sp., Arthrobacter sp. J-1 [Asano 1982]
- pyridine-2-carbonitrile + H2O => pyridine-2-carboxamide (99.9% conversion, in phosphate buffer pH 7.0, at 30°C); Rhodopseudomonas palustris [Black 2010]
- pyridine-4-carbonitrile + H2O => pyridine-4-carboxamide (99.9% conversion, in phosphate buffer pH 7.0, at 30°C); Rhodopseudomonas palustris [Black 2010]
- succinonitrile + H2O -> ? (135% of the activity with propionitrile); Brevibacterium sp. [Nagasawa 1986]
- succinonitrile + H2O -> ? (hydration at 13.17% compared to the activity with thiacloprid); Sinorhizobium meliloti, Sinorhizobium meliloti CGMCC 7333 [Sun 2016b]
- terephthalonitrile + 2 H2O -> terephthalamide (the wild-type enzyme prefers terephthalonitrile to catalyze mainly into terephthalamide (84.3%) with a conversion up to 99.2 %. Variants Y68T and W72Y show a change in regiospecificity by producing mainly the 4-cyanobenzamide. Mutant enzyme Y68T/W72Y produces 98.2% 4-cyanobenzamide from terephthalonitrile); Rhodococcus rhodochrous [Cheng 2018b]
- terephthalonitrile + H2O -> 4-cyanobenzamide (the wild-type enzyme prefers terephthalonitrile to catalyze mainly into terephthalamide (84.3%) with a conversion up to 99.2 %. Variants Y68T and W72Y show a change in regiospecificity by producing mainly the 4-cyanobenzamide. Mutant enzyme Y68T/W72Y produces 98.2% 4-cyanobenzamide from terephthalonitrile); Rhodococcus rhodochrous [Cheng 2018b]
- tert-butylisonitrile + H2O -> ?; Pseudonocardia thermophila [Zhang 2013]
- tert-butylisonitrile + H2O -> tert-butyl amide; Pseudonocardia thermophila, Pseudonocardia thermophila JCM 3095, Rhodococcus sp., Rhodococcus sp. N771 [Yano 2008, Taniguchi 2008]
- the enzyme shows a preference for aromatic nitriles as substrates rather than aliphatic ones. Tryptophan residue betaTrp72 may be involved in substrate binding; products: (not stated); Pseudonocardia thermophila, Pseudonocardia thermophila JCM 3095 [Miyanaga 2001]
- thiacloprid + H2O -> 1-[(2Z)-3-[(6-chloropyridin-3-yl)methyl]-1,3-thiazolidin-2-ylidene]urea; Sinorhizobium meliloti [Sun 2016b]
- thiacloprid + H2O -> N-[3-[(6-chloropyridin-3-yl)methyl]-1,3-thiazolidin-2-ylidene]urea; Pseudonocardia thermophila [Ma 2022]
- thiophen-2-ylacetonitrile + H2O => 2-(thiophen-2-yl)acetamide (89% conversion, in phosphate buffer pH 7.0, at 30°C); Rhodopseudomonas palustris [Black 2010]
- thiophene-2-carbonitrile + H2O -> thiophene-2-carboxamide (99.9% conversion, in phosphate buffer pH 7.0, at 30°C); Rhodopseudomonas palustris [Black 2010]
- thiophene-2-carbonitrile + H2O => thiophen-2-carboxamide; Rhodopseudomonas palustris [Black 2010]
- trans-4-cyanocyclohexane-1-carboxylic acid + H2O -> 4-(aminocarbonyl)cyclohexanecarboxylic acid; Corynebacterium sp., Corynebacterium sp. C5 [Tani 1989]
- trans-cinnamonitrile + H2O -> trans-cinnamide; Rhodococcus rhodochrous [Kashiwagi 2004]
- valeronitrile + H2O -> ?; Pseudomonas putida [Pei 2014]
- valeronitrile + H2O -> n-pentanoic acid amide; Brevibacterium sp., Brevibacterium sp. R312, Pseudomonas chlororaphis, Rhodococcus ruber, Rhodococcus ruber CGMCC3090 [Nagasawa 1986, Nagasawa 1987b, Zhang 2009]
- valeronitrile + H2O -> n-pentanoic acid amide (2.7% of the activity with propionitrile); Brevibacterium sp., Brevibacterium sp. R312 [Bui 1984]
- valeronitrile + H2O -> n-pentanoic acid amide (almost 9000fold higher activity towards valeronitrile compared to (R,S)-2-phenylpropionitrile); Rhodococcus equi, Rhodococcus equi TG328-2 [Rzeznicka 2010]
- valeronitrile + H2O -> n-pentanoic acid amide (more than 3 times more active than trans-4-cyanocyclohexane-1-carboxylic acid as substrate); Corynebacterium sp. [Tani 1989]
- valeronitrile + H2O <=> valeramide; Bacillus sp. (in: Bacteria) [Pereira 1998]

References:
[Asano 1982] Asano, Y.; Fujishiro, K.; Tani, Y.; Yamada, H. Aliphatic nitrile hydratase from Arthrobacter sp. J-1. Purification and characterization (1982), Agric. Biol. Chem., 46, 1165-1174.
[Hjort 1990] Hjort, C.M.; Godtfredsen, S.E.; Emborg, C. Isolation and characterization of a nitrile hydratase from Rhodococcus sp. (1990), J. Chem. Technol. Biotechnol., 48, 217-226.
[Bui 1984] Bui, K.; Fradet, H.; Arnaud, A.; Galzy, P. A nitrile hydratase with a wide substrate spectrum produces by a Brevibacterium sp. (1984), J. Gen. Microbiol., 130, 89-93.
[Sugiura 1987] Sugiura, Y.; Kuwahara, J.; Nagasawa, T.; Yamada, H. Nitrile hydratase: The first non-heme iron enzyme with a typical low-spin Fe(III)-active center (1987), J. Am. Chem. Soc., 109, 5848-5850.
[Nagasawa 1986] Nagasawa, T.; Ryuno, K.; Yamada, H. Nitrile hydratase of Brevibacterium R312 -Purification and characterization- (1986), Biochem. Biophys. Res. Commun., 139, 1305-1312.
[Kaakeh 1991] Kaakeh, M.R.; Legras, J.L.; Duran, R.; Chion, Ch.K.N.C.K.; Arnaud, A.; Galzy, P. Purification and properties of the nitrile hydratase of a new strain of Rhodococcus sp. (1991), Zentralbl. Mikrobiol., 146, 89-98.
[Moreau 1993] Moreau, J.L.; Azza, S.; Arnaud, A.; Galzy, P. Purification and characterization of nitrile hydratase of a mutant strain of Brevibacterium sp. (1993), J. Basic Microbiol., 33, 323-329.
[Tani 1989] Tani, Y.; Kurihara, M.; Nishise, H. Characterization of nitrile hydratase and amidase, which are responsible for the conversion of dinitriles to mononitriles from Corynebacterium sp. (1989), Agric. Biol. Chem., 53, 3151-3158.
[Nagasawa 1991] Nagasawa, T.; Takeuchi, K.; Yamada, H. Characterization of a new cobalt-containing nitrile hydratase purified from urea-induced cells of Rhodococcus rhodochrous J1 (1991), Eur. J. Biochem., 196, 581-589.
[Nagasawa 1987b] Nagasawa, T.; Nanba, H.; Ryuno, K.; Takeuchi, K.; Yamada, H. Nitrile hydratase of Pseudomonas chlororaphis B23. Purification and characterization (1987), Eur. J. Biochem., 162, 691-698.
[Endo 1989] Endo, T.; Watanabe, I. Nitrile hydratase of Rhodococcus sp. N-774. Purification and amino acid sequences (1989), FEBS Lett., 243, 61-64.
[Stevens 2003] Stevens, J.M.; Rao Saroja, N.; Jaouen, M.; Belghazi, M.; Schmitter, J-M.; Mansuy, D.; Artaud, I.; Sari, M-A. Chaperone-assisted expression, purification, and characterization of recombinant nitrile hydratase NI1 from Comamonas testosteroni (2003), Protein Expr. Purif., 29, 70-76.
[Yamada 1996] Yamada, H.; Kobayashi, M. Nitrile hydratase and its application to industrial production of acrylamide (1996), Biosci. Biotechnol. Biochem., 60, 1391-1400.
[Wieser 1998] Wieser, M.; Takeuchi, K.; Wada, Y.; Yamada, H.; Nagasawa, T. Low-molecular-mass nitrile hydratase from Rhodococcus rhodochrous J1: purification, substrate specificity and comparison with the analogous high-molecular-mass enzyme (1998), FEMS Microbiol. Lett., 169, 17-22.
[Payne 1997] Payne, M.S.; Wu, S.; Fallon, R.D.; Tudor, G.; Stieglitz, B.; Turner, I.M., Jr.; Nelson, M.J. A stereoselective cobalt-containing nitrile hydratase (1997), Biochemistry, 36, 5447-5454.
[Pereira 1998] Pereira, R.A.; Graham, D.; Rainey, F.A.; Cowan, D.A. A novel thermostable nitrile hydratase (1998), Extremophiles, 2, 347-357.
[Tauber 2000] Tauber, M.M.; Cavaco-Paulo, A.; Robra, K.; Gubitz, G.M. Nitrile hydratase and amidase from Rhodococcus rhodochrous hydrolyze acrylic fibers and granular polyacrylonitriles (2000), Appl. Environ. Microbiol., 66, 1634-1638.
[Miyanaga 2004] Miyanaga, A.; Fushinobu, S.; Ito, K.; Shoun, H.; Wakagi, T. Mutational and structural analysis of cobalt-containing nitrile hydratase on substrate and metal binding (2004), Eur. J. Biochem., 271, 429-438.
[Brady 2004] Brady, D.; Beeton, A.; Zeevaart, J.; Kgaje, C.; van Rantwijk, F.; Sheldon, R.A. Characterisation of nitrilase and nitrile hydratase biocatalytic systems (2004), Appl. Microbiol. Biotechnol., 64, 76-85.
[Yamada 1986] Yamada, H.; Ryono, K.; Nagasawa, T.; Enomoto, K.; Watanabe, I. Optimum culture conditions for production of Pseudomonas chlororaphis B23 of uitril hydratase (1986), Agric. Biol. Chem., 50, 2859-2865.
[Petrillo 2005] Petrillo, K.L.; Wu, S.; Hann, E.C.; Cooling, F.B.; Ben-Bassat, A.; Gavagan, J.E.; DiCosimo, R.; Payne, M.S. Over-expression in Escherichia coli of a thermally stable and regio-selective nitrile hydratase from Comamonas testosteroni 5-MGAM-4D (2005), Appl. Microbiol. Biotechnol., 67, 664-670.
[Cantarella 2004] Cantarella, M.; Cantarella, L.; Gallifuoco, A.; Frezzini, R.; Spera, A.; Alfani, F. A study in UF-membrane reactor on activity and stability of nitrile hydratase from Microbacterium imperiale CBS 498-74 resting cells for propionamide production (2004), J. Mol. Catal. B, 29, 105-113.
[Kashiwagi 2004] Kashiwagi, M.; Fuhshuku, K.I.; Sugai, T. Control of the nitrile-hydrolyzing enzyme activity in Rhodococcus rhodochrous IFO 15564: preferential action of nitrile hydratase and amidase depending on the reaction condition factors and its application to the one-pot preparation of amides from aldehydes (2004), J. Mol. Catal. B, 29, 249-258.
[Takarada 2006] Takarada, H.; Kawano, Y.; Hashimoto, K.; Nakayama, H.; Ueda, S.; Yohda, M.; Kamiya, N.; Dohmae, N.; Maeda, M.; Odaka, M. Mutational study on alphaGln90 of Fe-type nitrile hydratase from Rhodococcus sp. N771 (2006), Biosci. Biotechnol. Biochem., 70, 881-889.
[Song 2007b] Song, L.; Wang, M.; Yang, X.; Qian, S. Purification and characterization of the enantioselective nitrile hydratase from Rhodococcus sp. AJ270 (2007), Biotechnol. J., 2, 717-724.
[Peplowski 2007] Peplowski, L.; Kubiak, K.; Nowak, W. Insights into catalytic activity of industrial enzyme Co-nitrile hydratase. Docking studies of nitriles and amides (2007), J. Mol. Model., 13, 725-730.
[Okamoto 2007] Okamoto, S.; Eltis, L.D. Purification and characterization of a novel nitrile hydratase from Rhodococcus sp. RHA1 (2007), Mol. Microbiol., 65, 828-838.
[Wang 2007b] Wang, Y.; Zheng, Y.; Xue, J.; Shen, Y. Characterization of nitrile hydratation catalyzed by Nocardia sp. 108 (2007), World J. Microbiol. Biotechnol., 23, 355-362.
[Yano 2008] Yano, T.; Ozawa, T.; Masuda, H. Structural and functional model systems for analysis of the active center of nitrile hydratase (2008), Chem. Lett., 37, 672-677.
[Peplowski 2008] Peplowski, L.; Kubiak, K.; Nowak, W. Mechanical aspects of nitrile hydratase enzymatic activity. Steered molecular dynamics simulations of Pseudonocardia thermophila JCM 3095 (2008), Chem. Phys. Lett., 467, 144-149.
[Hopmann 2008] Hopmann, K.H.; Himo, F. On the role of tyrosine as catalytic base in nitrile hydratase (2008), Eur. J. Inorg. Chem., 2008, 3452-3459.
[Sakashita 2008] Sakashita, T.; Hashimoto, Y.; Oinuma, K.; Kobayashi, M. Transcriptional regulation of the nitrile hydratase gene cluster in Pseudomonas chlororaphis B23 (2008), J. Bacteriol., 190, 4210-4217.
[Taniguchi 2008] Taniguchi, K.; Murata, K.; Murakami, Y.; Takahashi, S.; Nakamura, T.; Hashimoto, K.; Koshino, H.; Dohmae, N.; Yohda, M.; Hirose, T.; Maeda, M.; Odaka, M. Novel catalytic activity of nitrile hydratase from Rhodococcus sp. N771 (2008), J. Biosci. Bioeng., 106, 174-179.
[Choi 2008] Choi, Y.H.; Uhm, K.; Kim, H. Biochemical characterization of Rhodococcus erythropolis N'4 nitrile hydratase acting on 4-chloro-3-hydroxybutyronitrile (2008), J. Mol. Catal. B, 55, 157-163.
[Yu 2008] Yu, H.; Liu, J.; Shen, Z. Modeling catalytic mechanism of nitrile hydratase by semi-empirical quantum mechanical calculation (2008), J. Mol. Graph. Model., 27, 522-528.
[Feng 2008] Feng, Y.; Chen, P.; Wen, F.; Hsiao, W.; Lee, C. Nitrile hydratase from Mesorhizobium sp. F28 and its potential for nitrile biotransformation (2008), Process Biochem., 43, 1391-1397.
[Zhang 2009] Zhang, J.; Wang, M.; Sun, H.; Li, X.; Zhong, L. Isolation and characterization of Rhodococcus ruber CGMCC3090 that hydrolyzes aliphatic, aromatic and heterocyclic nitriles (2009), Afr. J. Biotechnol., 8, 5467-5475.
[Rzeznicka 2010] Rzeznicka, K.; Schaetzle, S.; Boettcher, D.; Klein, J.; Bornscheuer, U.T. Cloning and functional expression of a nitrile hydratase (NHase) from Rhodococcus equi TG328-2 in Escherichia coli, its purification and biochemical characterisation (2010), Appl. Microbiol. Biotechnol., 85, 1417-1425.
[Yamanaka 2010] Yamanaka, Y.; Hashimoto, K.; Ohtaki, A.; Noguchi, K.; Yohda, M.; Odaka, M. Kinetic and structural studies on roles of the serine ligand and a strictly conserved tyrosine residue in nitrile hydratase (2010), J. Biol. Inorg. Chem., 15, 655-665.
[Black 2010] Black, G.; Gregson, T.; McPake, C.; Perry, J.; Zhang, M. Biotransformation of nitriles using the solvent-tolerant nitrile hydratase from Rhodopseudomonas palustris CGA009 (2010), Tetrahedron Lett., 51, 1639-1641.
[Brodkin 2011] Brodkin, H.R.; Novak, W.R.; Milne, A.C.; DAquino, J.A.; Karabacak, N.M.; Goldberg, I.G.; Agar, J.N.; Payne, M.S.; Petsko, G.A.; Ondrechen, M.J.; Ringe, D. Evidence of the participation of remote residues in the catalytic activity of Co-type nitrile hydratase from Pseudomonas putida (2011), Biochemistry, 50, 4923-4935.
[Vejvoda 2011] Vejvoda, V.; Martinkova, L.; Vesela, A.; Kaplan, O.; Lutz-Wahl, S.; Fischer, L.; Uhnakova, B. Biotransformation of nitriles to hydroxamic acids via a nitrile hydratase-amidase cascade reaction (2011), J. Mol. Catal. B, 71, 51-55.
[Kobayashi 1995] Kobayashi, M.; Suzuki, T.; Fujita, T.; Masuda, M.; Shimizu, S. Occurrence of enzymes involved in biosynthesis of indole-3-acetic acid from indole-3-acetonitrile in plant-associated bacteria, Agrobacterium and Rhizobium (1995), Proc. Natl. Acad. Sci. USA, 92, 714-718.
[Zhang 2013] Zhang, Y.; Zeng, Z.; Zeng, G.; Liu, X.; Chen, M.; Liu, L.; Liu, Z.; Xie, G. Enzyme-substrate binding landscapes in the process of nitrile biodegradation mediated by nitrile hydratase and amidase (2013), Appl. Biochem. Biotechnol., 170, 1614-1623.
[Duca 2014] Duca, D.; Rose, D.R.; Glick, B.R. Characterization of a nitrilase and a nitrile hydratase from Pseudomonas sp. UW4 that converts indole-3-acetonitrile to produce indole-3-acetic acid (2014), Appl. Environ. Microbiol., 80, 4640-4649.
[Miyanaga 2001] Miyanaga, A.; Fushinobu,S.; Ito, K.; Wakagi, T. Crystal structure of cobalt-containing nitrile hydratase (2001), Biochem. Biophys. Res. Commun., 288, 1169-1174.
[Gumataotao 2013] Gumataotao, N.; Kuhn, M.L.; Hajnas, N.; Holz, R.C. Identification of an active site-bound nitrile hydratase intermediate through single turnover stopped-flow spectroscopy (2013), J. Biol. Chem., 288, 15532-15536.
[Vesela 2012] Vesela, A.B.; Pelantova, H.; Sulc, M.; Mackova, M.; Lovecka, P.; Thimova, M.; Pasquarelli, F.; Picmanova, M.; Patek, M.; Bhalla, T.C.; Martinkova, L. Biotransformation of benzonitrile herbicides via the nitrile hydratase-amidase pathway in Rhodococci (2012), J. Ind. Microbiol. Biotechnol., 39, 1811-1819.
[Pei 2014] Pei, X.; Yang, L.; Xu, G.; Wang, Q.; Wu, J. Discovery of a new Fe-type nitrile hydratase efficiently hydrating aliphatic and aromatic nitriles by genome mining (2014), J. Mol. Catal. B, 99, 26-33.
[Lipowicz 2013] Lipowicz, B.; Hanekop, N.; Schmitt, L.; Proksch, P. An aeroplysinin-1 specific nitrile hydratase isolated from the marine sponge Aplysina cavernicola (2013), Mar. Drugs, 11, 3046-3067.
[van Pelt 2011] van Pelt, S.; Zhang, M.; Otten, L.G.; Holt, J.; Sorokin, D.Y.; van Rantwijk, F.; Black, G.W.; Perry, J.J.; Sheldon, R.A. Probing the enantioselectivity of a diverse group of purified cobalt-centred nitrile hydratases (2011), Org. Biomol. Chem., 9, 3011-3019.
[Martinez 2017] Martinez, S.; Yang, X.; Bennett, B.; Holz, R.C. A cobalt-containing eukaryotic nitrile hydratase (2017), Biochim. Biophys. Acta, 1865, 107-112 .
[Guo 2015] Guo, F.; Wu, J.; Yang, L.; Xu, G. Overexpression of a nitrile hydratase from Klebsiella oxytoca KCTC 1686 in Escherichia coli and its biochemical characterization (2015), Biotechnol. Bioprocess Eng., 20, 995-1004 .
[Cheng 2018b] Cheng, Z.; Cui, W.; Xia, Y.; Peplowski, L.; Kobayashi, M.; Zhou, Z. Modulation of nitrile hydratase regioselectivity towards dinitriles by tailoring the substrate binding pocket residues (2018), ChemCatChem, 10, 449-458 .
[Sun 2016b] Sun, S.; Lu, T.; Yang, W.; Guo, J.; Rui, X.; Mao, S.; Zhou, L.; Dai, Y. Characterization of a versatile nitrile hydratase of the neonicotinoid thiacloprid-degrading bacterium Ensifer meliloti CGMCC 7333 (2016), RSC Adv., 6, 15501-15508 .
[Cheng 2021] Cheng, Z.; Jiang, S.; Zhou, Z. Substrate access tunnel engineering for improving the catalytic activity of a thermophilic nitrile hydratase toward pyridine and pyrazine nitriles (2021), Biochem. Biophys. Res. Commun., 575, 8-13.
[Ma 2022] Ma, D.; Cheng, Z.; Peplowski, L.; Han, L.; Xia, Y.; Hou, X.; Guo, J.; Yin, D.; Rao, Y.; Zhou, Z. Insight into the broadened substrate scope of nitrile hydratase by static and dynamic structure analysis (2022), Chem. Sci., 13, 8417-8428.